Organism: Mus musculus

Receptors in cell-cell communication lists:
1. Lrp1 (Prolow-density lipoprotein receptor-related protein 1): listed by Baccin 2020, Cain 2020, CellTalkDB, ConnectomeDB2025, LIANA mouse consensus, NicheNet v1, Skelly 2018; inferred from the human pair; secreted ligand; curators' verdict: not expressed; PMID 11560943, 12522212
2. A0A0R4J0I9: listed by OmniPath ligrecextra; stimulation; PMID 11560943, 12522212
3. F3 (Tissue factor): listed by NicheNet v1; predicted
4. Gp1ba (Platelet glycoprotein Ib alpha chain): listed by NicheNet v1; predicted
5. Gp1bb (Platelet glycoprotein Ib beta chain): listed by NicheNet v1; predicted
6. Gp5 (Platelet glycoprotein V): listed by NicheNet v1; predicted
7. Gp9 (Platelet glycoprotein IX): listed by NicheNet v1; predicted

Ligand: F9
Protein name: Coagulation factor IX